Pathway: glyoxylate cycle
Organism: Brucella anthropi (strain ATCC 49188 / DSM 6882 / CCUG 24695 / JCM 21032 / LMG 3331 / NBRC 15819 / NCTC 12168 / Alc 37) (Ochrobactrum anthropi)

Class: Carbohydrate metabolism

Sub-pathway: (S)-malate from isocitrate
Step 2 of 2: Malate synthase G, gene glcB (Oant_1269), UniProt A6WYD2, EC 2.3.3.9
  glyoxylate + acetyl-CoA + H2O = (S)-malate + CoA + H(+) [RHEA:18181]
  Cofactors: Mg(2+)
  Location: Cytoplasm
  Function: Involved in the glycolate utilization. Catalyzes the condensation and subsequent hydrolysis of acetyl-coenzyme A (acetyl-CoA) and glyoxylate to form malate and CoA.
  Evidence for the pathway: by sequence model
